Automatic matches of the figure's words to Homo sapiens gene names (unchecked): GRK2, TAM, TG
Automatic matches of the figure's words to Mus musculus gene names (unchecked): Grk2, Irs2, Tg, fa

Caption: Besides its role as a GPCR kinase, GRK2 inhibits insulin signalling and may also control the GPCR-mediated transmodulation of the insulin pathway. A reduction in GRK2 abundance after obesity and insulin resistance have been established leads to: (i) an increased adrenergic-dependent lipolytic capacity in eWAT that provides BAT with free fatty acids. In turn, BAT displays an enhanced expression of oxidative and thermogenic markers, and consequently both tissues may contribute to the concerted protection against excessive fat mass accretion; (ii) improved insulin signalling in muscle which can underlie the enhanced insulin-induced glucose clearance; (iii) increased insulin signalling in liver associated with a decrease in triacylglyceride accumulation and inflammation within this tissue. All these processes may mediate the protective effects of lowering GRK2 abundance against excessive body weight gain and HFD-induced insulin resistance.
Paper: Reversal of diet-induced obesity and insulin resistance by inducible genetic ablation of GRK2. Rocio Vila-Bedmar, et al. Sci Signal. ;8(386):ra73-ra73. PMC4586018, F6
Pathway figure: Reversal of diet-induced obesity and insulin resistance by inducible genetic ablation of GRK2
